geranyl-diphosphate diphosphate-lyase [cyclizing, (+)-camphene-forming]
KEGG reaction R09971

[Equation]
Geranyl diphosphate <=> (+)-Camphene + Diphosphate

[Compounds]
- Diphosphate (C00013, H4P2O7)
- Geranyl diphosphate (C00341, C10H20O7P2)
- (+)-Camphene (C06304, C10H16)

[Substrate-product pairs]
- Geranyl diphosphate / (+)-Camphene (RC02304)

[Pathways]
- Monoterpenoid biosynthesis (map00902)
- Metabolic pathways (map01100)
- Biosynthesis of secondary metabolites (map01110)

[Enzymes]
- (+)-camphene synthase (EC 4.2.3.116)

[Cross-references]
- RHEA: 32570
